Organism: Homo sapiens
Source: UbiBrowser, known E3 ligase substrates

Substrates (1):
- PEX5 (peroxisomal biogenesis factor 5): PMID 19687296

E3 family: RING
E3 ubiquitin ligase: PEX12 (peroxisomal biogenesis factor 12)
